SPR (Homo sapiens): relations recorded in Comparative Toxicogenomics Database
This database curates links between chemicals and genes. Its gene-to-gene pairs are inferred by rule, often only because both genes are linked to the same chemical, so the cited papers may not show a direct effect.

SPR has its state changed by ABCC1 [PMID 12018890, 23052202, 26598702]; AQP7 [PMID 11972053, 32406909]; AQP9 [PMID 11972053, 15336539, 16968895, 19100828, 19341753, 23563754 and 3 more]; AS3MT [PMID 28537708, 32406909]; CSF3 [PMID 22940758, 26598702]; CTSL [PMID 23968587, 32406909]; GSTO1 [PMID 16930657, 32406909]; PNP [PMID 12928150, 19248796, 32406909]; SLC2A1 [PMID 17064664, 26598702]; SLCO1B1 [PMID 16479312, 32406909].
SPR is affected by 2,2',4,4'-Tetrabromodiphenyl ether [PMID 31675489]; 2,4,6-tribromophenol [PMID 31675489]; 3,3',5,5'-tetrabromobisphenol A [PMID 31675489]; Arsenic Trioxide [PMID 26598702]; Copper [PMID 20971185]; N(alpha)-methyl-L-tryptophan [PMID 31054353]; acrylamide [PMID 32763439]; all-trans-retinoic acid [PMID 33167477]; amiodarone [PMID 19774075]; aristolochic acid A [PMID 33212167]; arsenite(3-) [PMID 32406909]; bisphenol A [PMID 25181051, 29161229, 29275510, 31675489, 32145629, 32156529 and 1 more]; cadmium dichloride [PMID 24527689]; caffeine [PMID 35688186]; cisplatin [PMID 27392435]; cobalt dichloride [PMID 22941251]; copper(II) sulfate [PMID 19549813]; cyclosporin A [PMID 25562108]; decabromodiphenyl ether [PMID 31675489]; diethylstilbestrol [PMID 36621641]; ivermectin [PMID 32959892]; methyl methanesulfonate [PMID 21527772]; sodium arsenite [PMID 21281968, 22714537]; sunitinib [PMID 31533062]; valproic acid [PMID 15901671, 29154799].
SPR is in a complex with G3BP1.